Receptor: EGFR+ERBB4
Organism: Homo sapiens

Ligands in cell-cell communication lists:
1. EGF (Pro-epidermal growth factor): listed by Cellinker (via LIANA)